The Putative Thyronine-Transporting Transthyretin (Transthyretin) Family (TC 9.B.35)
============================================================

Transporter Classification Database family. Class 9: Incompletely Characterized Transport Systems; subclass 9.B: Putative transport proteins. 5 transport systems.

9.B.35.1.1  Transthyretin (prealbumin) precursor AnimalsTransthyretin precursor of Rattus norvegicus
Protein: Ttr (P02767) - Transthyretin - Rattus norvegicus (Rat) - Secreted
Structures: 1GKE, 1IE4, 1KGI, 1KGJ, 1RVS, 2M5K, 2M5M, 3ZPK
PMIDs: 3922975, 3839240, 2734110, 15489334, 2891699, 873934, 2309926, 9511961, 11995998, 14715898
Pfam: PF00576

9.B.35.1.2  Hydroxyisourate hydrolase
Example: Hydroxisourate hydrolase of Cricetulus griseus (Chinese hamster) (Cricetulus barabensis griseus)
Protein: G3IME2 - 5-hydroxyisourate hydrolase - Cricetulus griseus (Chinese hamster)

9.B.35.1.3  2-oxo-4-hydroxy-4-carboxy-5-ureidoimidazoline decarboxylase, Ttl, of 324 aas. Involved in the last two steps of the degradation of uric acid, i.e., the hydrolysis of 5-hydroxyisourate (HIU) to 2-oxo-4-hydroxy-4-carboxy-5-ureidoimidazoline (OHCU) and its stereoselective decarboxylation to (S)-allantoin.
Example: Ttl of Arabidopsis thaliana (Mouse-ear cress)
Protein: TTL (Q9LVM5) - Uric acid degradation bifunctional protein TTL - Arabidopsis thaliana (Mouse-ear cress) - 2 TMS - Cell membrane / Peripheral membrane protein
Structures: 2Q37

9.B.35.2.1  Transthyritin-like protein, PucM. A probable hydrolase in the uredio pathway; not a transporter (Jung et al. 2006; Doniselli et al. 2015).
Example: PucM of Bacillus subtilis (O32142) [Bacteria]
Protein: pucM (O32142) - 5-hydroxyisourate hydrolase - Bacillus subtilis (strain 168) - Membrane / Multi-pass membrane protein
Structures: 2H0E, 2H0F, 2H0J
PMIDs: 9384377, 11344136, 12823818, 16098976, 16782815
Pfam: PF00576

9.B.35.2.2  Putative HIUase/transthyretin family protein of126 aas
Example: Transthyretin homologue of Roseobacter litoralis
Protein: F7ZL37 - Putative HIUase/transthyretin family protein - Roseobacter litoralis (strain ATCC 49566 / DSM 6996 / JCM 21268 / NBRC 15278 / OCh 149)